Automatic matches of the figure's words to Homo sapiens gene names (unchecked): TRB, TRD, TRG, TRA, PDCD1, CD274

Caption: T cell activation in the tumor milieu. a Programmed cell death protein 1 (PD1) receptor is an inhibitory receptor expressed by antigen-stimulated T cells. Interactions between PD1 and its ligand, PD-L1, expressed in many tumors activate signaling pathways that inhibit T-cell activity and thus block the antitumor immune response. b Antibodies targeting PD1 or PD-L1 block the PD1 pathway and reactivate T cell activity. MCH, Major histocompatibility complex; TCR, T cell receptor. (Adapted from [])
Paper: Cancer immunotherapy: the beginning of the end of cancer?. Sofia Farkona, et al. BMC Med. 2016;14:73. PMC4858828, F4
Pathway figure: T cell activation in the tumor milieu
